EC 2.8.2.15: steroid sulfotransferase

Class: Transferases (EC 2.-.-.-) > Transferring sulfur-containing groups (EC 2.8.-.-) > Sulfotransferases (EC 2.8.2.-)
Reaction catalysed:
- a phenolic steroid + 3'-phosphoadenylyl sulfate = a phenolic steroid 3-O-sulfate + adenosine 3',5'-bisphosphate + H(+)
Rhea reactions: a phenolic steroid + 3'-phosphoadenylyl sulfate = a phenolic steroid 3-O-sulfate + adenosine 3',5'-bisphosphate + H(+) (RHEA:68460)
Comments:
- Broad specificity resembling EC 2.8.2.2, but also acts on estrone.
